Organism: Homo sapiens
Source: CORUM
Cell line: Sf9 cells
Purification: coimmunoprecipitation
Reference: PMID 25733868

Subunits (3):
- GNB2 (G protein subunit beta 2): Guanine nucleotide-binding protein G(I)/G(S)/G(T) subunit beta-2
- GNG11 (G protein subunit gamma 11): Guanine nucleotide-binding protein G(I)/G(S)/G(O) subunit gamma-11
- GNAS (GNAS complex locus): Guanine nucleotide-binding protein G(s) subunit alpha isoforms short

Complex: Heterotrimeric G protein complex (GNAS-L, GNB2, GNG11)
GNAS is alternatively spliced, the variant in this complex is GNAS-L.
Synonyms: GNAS-L-GNB2-GNG11 complex; G protein alpha-beta-gamma trimer; G-protein alpha(s)-L-beta2-gamma11 complex
Functions: heterotrimeric G-protein complex; signal transduction; regulation of G protein-coupled receptor signaling pathway
